Sulfamethazine
Oryctolagus cuniculus, Comparative Toxicogenomics Database, MeSH D013418

Interactions in context:
- NAT2 protein results in increased acetylation of Sulfamethazine (PMID 28536864)
